Candidate Homo sapiens genes, from OCR of the figure and alias matching: ID3, ID1, RBPJ

Caption: A. Schematic of BMP9 signaling in EC. BMP9, acting through Alk1/ActRII/BMPRII, targets ID1 and ID3, which then up regulate the EphrinB2 promoter, presumably indirectly. Smad1/5/8 downstream of Alk1 may regulate the EphrinB2 promoter directly as it contains numerous BMP response elements (see ). Notch signaling also up-regulates EphrinB2, through a 5’ RBPj binding site. Alk1 signaling down-regulates VEGFR2 mRNA, and this may be through direct binding of ID1/ID3 to the E-boxes in the VEGFR2 promoter region or by its induction of HESR1. EphrinB2 and VEGFR2 may interact at the cell surface to further modulate VEGF signaling. B. Alk1 balances EphrinB2 and VEGFR2 expression. Loss of Alk1 in EC results in decreased EphrinB2 expression but increased VEGFR2 expression. Loss of Alk1, and increased VEGFR2 expression, correlates with enhanced sprouting.
Paper: BMP9 induces EphrinB2 expression in endothelial cells through an Alk1-BMPRII/ActRII-ID1/ID3-dependent pathway: Implications for Hereditary Hemorrhagic Telangiectasia Type II. Jai-Hyun Kim, et al. Angiogenesis. ;15(3):497-509. PMC3423339, F7
Pathway figure: BMP9 induces EphrinB2 expression in endothelial cells through an Alk1-BMPRII/ActRII-ID1/ID3-dependent pathway: Implications for Hereditary Hemorrhagic Telangiectasia Type II
